leukotriene C4(out) + ATP + H2O = leukotriene C4(in) + ADP + phosphate + H(+)
Rhea reaction RHEA:65960

Participants:
- leukotriene C4 [leukotriene C4(2−)] (outside): CHEBI:57973; formula C30H45N3O9S, charge -2; SMILES CCCCC/C=C\C/C=C\C=C\C=C\[C@@H](SC[C@H](NC(=O)CC[C@H]([NH3+])C(=O)[O-])C(=O)NCC(=O)[O-])[C@@H](O)CCCC(=O)[O-]
- ATP [ATP(4−)]: CHEBI:30616; formula C10H12N5O13P3, charge -4; SMILES Nc1ncnc2c1ncn2[C@@H]1O[C@H](COP(=O)([O-])OP(=O)([O-])OP(=O)([O-])[O-])[C@@H](O)[C@H]1O
- H2O [water]: CHEBI:15377; formula H2O, charge 0; SMILES O
- leukotriene C4 [leukotriene C4(2−)] (inside): CHEBI:57973; formula C30H45N3O9S, charge -2; SMILES CCCCC/C=C\C/C=C\C=C\C=C\[C@@H](SC[C@H](NC(=O)CC[C@H]([NH3+])C(=O)[O-])C(=O)NCC(=O)[O-])[C@@H](O)CCCC(=O)[O-]
- ADP [ADP(3−)]: CHEBI:456216; formula C10H12N5O10P2, charge -3; SMILES Nc1ncnc2c1ncn2[C@@H]1O[C@H](COP(=O)([O-])OP(=O)([O-])[O-])[C@@H](O)[C@H]1O
- phosphate [hydrogenphosphate]: CHEBI:43474; formula HO4P, charge -2; SMILES O=P([O-])([O-])O
- H(+) [hydron]: CHEBI:15378; formula H, charge 1; SMILES [H+]
Reaction SMILES (left to right): CCCCC/C=C\C/C=C\C=C\C=C\[C@@H](SC[C@H](NC(=O)CC[C@H]([NH3+])C(=O)[O-])C(=O)NCC(=O)[O-])[C@@H](O)CCCC(=O)[O-].NC1=NC=NC2=C1N=CN2[C@@H]1O[C@H](COP(=O)([O-])OP(=O)([O-])OP(=O)([O-])[O-])[C@@H](O)[C@H]1O.[H]O[H]>>CCCCC/C=C\C/C=C\C=C\C=C\[C@@H](SC[C@H](NC(=O)CC[C@H]([NH3+])C(=O)[O-])C(=O)NCC(=O)[O-])[C@@H](O)CCCC(=O)[O-].NC1=NC=NC2=C1N=CN2[C@@H]1O[C@H](COP(=O)([O-])OP(=O)([O-])[O-])[C@@H](O)[C@H]1O.O=P([O-])([O-])O.[H+]
Status: approved, transport across a membrane, chemically balanced.

Enzymes curated in Swiss-Prot (1 proteins, 1 organisms):
- Homo sapiens (Human): ABCA8, ABC-type organic anion transporter ABCA8 (O94911; physiological direction left-to-right; experimental; PMID:12379217)

Literature: PMID:12379217
